MNXR135533: D-galactose:NADP+ 1-oxidoreductase

Reaction: D-galactose + NADP(+) = D-Galactonolactone + NADPH
Not balanced or not checked.
Compounds:
- D-galactose (MNXM1108176; chebi:4139), C6H12O6, charge 0, SMILES OC[C@H]1OC(O)[C@H](O)[C@@H](O)[C@H]1O
- NADP(+) (MNXM5; chebi:58349), C21H25N7O17P3, charge -3, SMILES NC(=O)C1=CC=C[N+]([C@@H]2O[C@H](COP(=O)([O-])OP(=O)([O-])OC[C@H]3O[C@@H](N4C=NC5=C4N=CN=C5N)[C@H](OP(=O)([O-])[O-])[C@@H]3O)[C@@H](O)[C@H]2O)=C1
- D-Galactonolactone (MNXM11273; keggC:C15483)
- NADPH (MNXM738702; chebi:57783), C21H26N7O17P3, charge -4, SMILES NC(=O)C1=CN([C@@H]2O[C@H](COP(=O)([O-])OP(=O)([O-])OC[C@H]3O[C@@H](N4C=NC5=C4N=CN=C5N)[C@H](OP(=O)([O-])[O-])[C@@H]3O)[C@@H](O)[C@H]2O)C=CC1
EC numbers: 1.1.1.120 (galactose 1-dehydrogenase (NADP(+)))

The same reaction in each source database:
- ModelSEED rxn07185 (D-galactose:NADP+ 1-oxidoreductase; R07132): NADP + Galactose = NADPH + H+ + D-Galactonolactone
